Reaction: an aliphatic primary amide = an aliphatic nitrile + H2O
Not balanced or not checked.
Compounds:
- an aliphatic primary amide (MNXM6172; chebi:65285), CH2NO*, charge 0, SMILES [*]C(N)=O
- an aliphatic nitrile (MNXM728771; chebi:80291), CN*, charge 0, SMILES [*]C#N
- H2O (WATER; mnx:WATER), H2O, charge 0, SMILES [H]O[H]

The same reaction in each source database:
- Rhea: an aliphatic primary amide = an aliphatic nitrile + H2O

Names: nitrile hydratase
EC numbers: 4.2.1.84 (nitrile hydratase)
Source identifiers: Rhea 12673
MetaNetX MNXR165546
